# Tsg101 (tumor susceptibility gene 101)

Organism: Mus musculus
Source: TRRUST v2
Content: regulatory links found by sentence-based text mining and checked by hand

Activated targets (1):
- Mdm2 (MDM2 proto-oncogene): PMID 11172000
